PPP1R15A (protein phosphatase 1 regulatory subunit 15A)
Homo sapiens, PhosphoSitePlus regulatory sites

Protein type: Apoptosis; Cell cycle regulation; DNA repair, damage; Protein phosphatase, regulatory subunit; Translation initiation
UniProt: O75807

Modified sites with a known effect (1):
- Y262 phosphorylation: SDPRSWEyRSGEASE | function: protein degradation; phosphorylation | process: apoptosis, induced; signaling pathway regulation | note: modulates endoplasmic reticulum stress signaling; inhibits EIF2 dephosphorylation | PMID 24092754
